Organism: Albidiferax ferrireducens (strain ATCC BAA-621 / DSM 15236 / T118) (Rhodoferax ferrireducens)

Sub-pathway: biotin from 7,8-diaminononanoate
Step 2 of 2: Biotin synthase, gene bioB (Rfer_2292), UniProt Q21W43, EC 2.8.1.6
  (4R,5S)-dethiobiotin + (sulfur carrier)-SH + 2 reduced [2Fe-2S]-[ferredoxin] + 2 S-adenosyl-L-methionine = (sulfur carrier)-H + biotin + 2 5'-deoxyadenosine + 2 L-methionine + 2 oxidized [2Fe-2S]-[ferredoxin] [RHEA:22060]
  Cofactors: [4Fe-4S] cluster, [2Fe-2S] cluster
  Function: Catalyzes the conversion of dethiobiotin (DTB) to biotin by the insertion of a sulfur atom into dethiobiotin via a radical-based mechanism.
  Evidence for the pathway: by sequence model

Pathway: biotin biosynthesis (cofactor biosynthesis) in Albidiferax ferrireducens (strain ATCC BAA-621 / DSM 15236 / T118) (Rhodoferax ferrireducens).
